Kinetic measurements of one enzymatic reaction
Escherichia coli: homoserine kinase (EC 2.7.1.39), thrB (P00547). Source: Substrate specificity and identification of functional groups of homoserine kinase from Escherichia coli (PMID 8973190).
  forward direction; rate law Michaelis-Menten; recombinant; 30 °C; kcat/Km(L-Homoserine n-butyl ester) 5000 ± 500 M^-1 s^-1, kcat 29.1 ± 1.2 s^-1, Km(L-Homoserine n-butyl ester) 0.0058 ± 0.0008 M, concentration(ATP) 0.002 M
  forward direction

Reaction: ATP + L-Homoserine n-butyl ester <-> ADP + O-Phospho-L-homoserine n-butyl ester (SABIO-RK)